Candidate Homo sapiens genes, from OCR of the figure and alias matching: GRM1, DLG2, GRM5, SOS1, RAPGEF5, PI3, NRG1, HRAS, SRC, EPHB2, SHC1, AP2A1, GNAI3, GNAS, AGT, HCK, DNM1, PLCG1, C3, GNAI2, GNB5, CD55, PLA2G4E, RAF1, GNA11, PRKACB, PLCB1, F2, PDE6C, GNAQ, NEDD4L, PRKACG, PRKG1, VAMP2, GAD1, STX8, PDE4B, ATF4, SNAP25, GAD2, PDE4D, ASNS

Caption: The regulatory network model for alanine, aspartic acid and glutamate metabolism pathway(enzyme, posttranslational modification, activate, inhibition, catalysis, reaction, and combine. Yellow oval, metabolites of glutamate pathway; Green parallelogram, regulatory enzymes; Purple diamond, intermediate proteins; Red square, candidate genes).
Paper: The Potential Regulatory Network of Glutamate Metabolic Pathway Disturbance in Chinese Han Withdrawal Methamphetamine Abusers. Sufang Peng, et al. Front Genet. 2021;12:653443. PMC8021790, F2
Pathway figure: Regulatory network model for alanine, aspartic acid and glutamate metabolism pathway(enzyme, posttranslational modification, activate, inhibition, catalysis, reaction, and combine
